Curated chemical-gene interactions, Comparative Toxicogenomics Database
Organism: organism not stated

Interactions in context:
- the compound inhibits the reaction [SLC6A1 protein results in increased uptake of gamma-Aminobutyric Acid] (PMID 28621878)
- the compound inhibits the reaction [SLC6A11 protein results in increased uptake of gamma-Aminobutyric Acid] (PMID 28621878)

Compound: Wasp Venoms (MeSH D014862)
